p85alpha-SHP2-Gab2 complex
Mus musculus, CORUM

Functions: regulation of phosphatidylinositol 3-kinase signaling
Disease: OMIM:601626 Leukemia, acute myeloid and systemic mastocytosis (PMID:22806893).
Cell line: 32D cells
Purification: coimmunoprecipitation
Reference: PMID 22806893

Subunits (3):
- Gab2 (growth factor receptor bound protein 2-associated protein 2): GRB2-associated-binding protein 2
- Pik3r1 (phosphoinositide-3-kinase regulatory subunit 1): Phosphatidylinositol 3-kinase regulatory subunit alpha
- Ptpn11 (protein tyrosine phosphatase, non-receptor type 11): Tyrosine-protein phosphatase non-receptor type 11
